Pseudomonas aeruginosa PA14 (BioModels MODEL2205090001): Carbon Metabolism
Organism: Pseudomonas aeruginosa UCBPP-PA14
3 reactions and 3 genes.
The model assigns no subsystems; reactions are grouped by the KEGG pathway of their KEGG reaction, so a group may be only a fragment of its pathway.

- Itaconate + Succinyl-CoA <-> Itaconyl-CoA + Succinate in the cytosol. Succinyl-CoA:citramalate CoA-transferase (EC 2.8.3.-, 2.8.3.22), encoded by PA14_52870.
- H2O + Itaconyl-CoA <-> L-Citramalyl-CoA in the cytosol. rJB00258 (EC 4.2.1.56, 4.2.1.-), encoded by PA14_52910.
- L-Citramalyl-CoA <-> Acetyl-CoA + Pyruvate in the cytosol. (3S)-Citramalyl-CoA pyruvate-lyase (EC 4.1.3.25), encoded by PA14_52850.

Genes: PA14_52870, PA14_52910, PA14_52850